9-Thiocyanato-androst-4-ene-3,11,17-trione
KEGG compound C14917

Properties:
- Formula: C20H23NO3S
- Exact mass: 357.1399
- Mol weight: 357.4665

Cross-references:
- PubChem: 17395915
- ChEBI: 79442
- NIKKAJI: J2.790.714H
